Caption: Potential roles of fructose-derived de novo lipogenesis on cardiovascular health. De novo lipogenesis, i.e., synthesis of long-chain fatty acids from acetyl-coA precursors, can occur following the pre-respiratory degradation of any nutrients. This pathway is particularly active during fructose overfeeding experiments, however, and the high lipogenic potential of fructose is due to (1) an unregulated synthesis of pyruvate and acetyl-CoA and (2) a stimulation of lipogenic transcription factors CHREBP and SREBP-1c by intracellular fructose metabolites. In turn, this stimulation of de novo lipogenesis may be associated with increased VLDL-triglyceride secretion and intrahepatic fat accumulation. The outcome of this process may also depend on the ratio of saturated to unsaturated fatty acids (SFA:UFA) in blood lipids, affected by dietary fat as well as by the relative activities of the enzymes involved in synthesis (fatty acid synthase), elongation (elongases), and desaturation (stearoyl-CoA desaturase) of newly generated fatty acids. Abbreviations: ChREBP carbohydrate-responsive element-binding protein, SREBP-1c sterol regulatory element-binding protein 1c, CoA coenzyme A, ACC acetyl-CoA carboxylase, FAS fatty acid synthase, SCD stearoyl-CoA desaturases, VLDL-TG triglycerides in very low-density lipoprotein fraction, SFA:UFA saturated-to-unsaturated fatty acids ratio
Paper: Pathogenesis of Cardiovascular and Metabolic Diseases: Are Fructose-Containing Sugars More Involved Than Other Dietary Calories?. Robin Rosset, et al. Curr Hypertens Rep. 2016;18:44. PMC4850171, F1
Pathway figure: Potential roles of fructose-derived de novo lipogenesis on cardiovascular health
